EC 1.14.13.39: nitric-oxide synthase (NADPH) (BRENDA) (part 5 of 15)
Reaction: 2 L-arginine + 2 NADPH + 2 H+ + 2 O2 = 2 Nomega-hydroxy-L-arginine + 2 NADP+ + 2 H2O

Cofactors (continued):
- FAD (0.49 mol per mol of dimer); Mus musculus [Baek 1993]
- FAD (0.56 mol per mol of recombinant enzyme); Homo sapiens [Leber 1999]
- FAD (1 mol FAD per mol enzyme dimer); Rattus norvegicus [Schmidt 1992]
- FAD (1 mol per mol of enzyme subunit); Mus musculus [Hevel 1991]
- FAD (2.2 mol FAD per mol of enzyme dimer); Mus musculus [Stuehr 1991a]
- FAD (FAD containing flavoprotein); Mus musculus, Rattus norvegicus [Stuehr 1992, Hevel 1992, Hevel 1991]
- FAD (absolute requirement for FAD); Rattus norvegicus [Hiki 1992]
- FAD (binding site sequence, overview); Bos taurus [Widdison 2007]
- FAD (during catalysis, NADPH-derived electrons are transfered into FAD and then distributed into the FMN domain for further transfer to internal or external heme groups. Conformational freedom of the FMN domain is essential for the electron transfer); Rattus norvegicus [Dai 2017]
- FAD (electron flow within the neuronal nitric oxide synthase reductase domain includes hydride transfer from NADPH to FAD followed by two one-electron transfer reactions from FAD to FMN. Binding of the second NADPH is necessary to drive the full reduction of FMN and charge transfer and the subsequent interflavin electron transfer have distinct spectral features that can be monitored separately with stopped flow spectroscopy. Interflavin electron transfer reported at 600 nm is not limiting in nitric oxide synthase catalysis); Rattus norvegicus [Li 2013b]
- FAD (enzyme-bound); Bacillus anthracis [Midha 2005]
- FAD (in the neuronal enzyme, protein domain dynamics and calmodulin binding are implicated in regulating electron flow from NADPH, through the FAD and FMN cofactors, to the heme oxygenase domain, the site of NO generation); Rattus norvegicus [Sobolewska-Stawiarz 2014]
- FAD (major source of superoxide production in absence of tetrahydrobiopterin); Bos taurus [Wever 1997]
- FAD (no activation by the addition of exogenous FAD); Mus musculus [Pufahl 1992]
- FAD (no flavin); Homo sapiens [Gerber 1997]
- FAD (non-covalently bound FAD); Mus musculus [Stuehr 1991a]
- FAD (required); Rattus norvegicus, Homo sapiens, Mus musculus, Bos taurus [Yui 1991b, Werner-Felmayer 1993, Siddhanta 1996, Nam 1998, Chen 2007]
- FAD (required for catalysis); Mus musculus [Li 2007]
- FAD (slight activation by exogeneous FAD); Mus musculus [Hevel 1991]
- FAD (the enzyme bears Ca2+/calmodulin dependent FAD and FMN containing reductase domain which transfers electrons from NADPH to a variety of acceptors); Sus scrofa [Klatt 1992b]
- FAD (tightly enzyme-bound); Mus musculus [Pufahl 1992, Hevel 1992]
- FAD (wild-type and mutant C415H contain1 mol per mol of subunit); Mus musculus [Richards 1996]
- flavodoxin (reduced YkuN and YkuP containing FMN, YkuN is more efficient in supporting bsNOS catalysis, Km for YkuN is 0.0016 mM, for YkuP 0.022 mM, overview); Bacillus subtilis [Wang 2007b]
- flavodoxin I (binding site sequence, overview); Bos taurus [Widdison 2007]
- FMN; Mus musculus, Felis catus, Bos taurus, Leishmania amazonensis, Rattus norvegicus, Homo sapiens [Stuehr 1991b, Rusche 1998, Cote 1996, Ghosh 1995, Abu-Soud 1995, Lacza 2001, Presta 1997, Genestra 2006, Saini 2006, Ilagan 2008, Yan 2020, Guerby 2021]
- FMN (0.71 mol per mol of dimer); Mus musculus [Baek 1993]
- FMN (0.79 mol per mol of recombinant enzyme); Homo sapiens [Leber 1999]
- FMN (1 mol FMN per mol enzyme dimer); Rattus norvegicus [Schmidt 1992]
- FMN (1 mol per mol of enzyme subunit); Mus musculus [Hevel 1991]
- FMN (1.1 mol FMN per mol enzyme dimer); Mus musculus [Stuehr 1991a]
- FMN (FMN containing flavoprotein); Mus musculus, Rattus norvegicus [Stuehr 1992, Hevel 1992, Hevel 1991]
- FMN (FMN/heme electron transfer, FMN is capable of serving as a one electron heme reductant); Mus musculus, Rattus norvegicus, Homo sapiens [Ghosh 2006]
- FMN (an inverse correlation exists between FMN shielding and the cytochrome c reductase activity); Rattus norvegicus [Tiso 2007]
- FMN (determination of FMN-heme intraprotein electron transfer kinetics in full length and oxygenase/FMN construct of human inducible nitric oxide synthase. The rate constant increases considerably with temperature. The FMN domain in the holoenzyme needs to sample more conformations before the intraprotein electron transfer takes place, and the FMN domain in the oxyFMN construct is better poised for efficient intraprotein electron transfer); Homo sapiens [Li 2012a]
- FMN (during catalysis, NADPH-derived electrons are transfer into FAD and then distributed into the FMN domain for further transfer to internal or external heme groups. Conformational freedom of the FMN domain is essential for the electron transfer); Rattus norvegicus [Dai 2017]
- FMN (enzyme-bound); Bacillus anthracis [Midha 2005]
- FMN (in the neuronal enzyme, protein domain dynamics and calmodulin binding are implicated in regulating electron flow from NADPH, through the FAD and FMN cofactors, to the heme oxygenase domain, the site of NO generation); Rattus norvegicus [Sobolewska-Stawiarz 2014]
- FMN (no activation by the addition of exogenous FMN); Mus musculus [Pufahl 1992]
- FMN (no flavin); Homo sapiens [Gerber 1997]
- FMN (proposed conformational model for nitric oxide synthesis by the enzyme. Nitric oxide synthesis involves two distinct changes in the holoenzyme complex: 1. an extended-to-closed conformational equilibrium that brings the reductase domains together in a cross-monomer arrangement, and 2. release and rotation of the FMN domain triggered by CaM binding that positions the FMN cofactor for electron transfer across to the adjacent oxygenase domain in the closed state); Rattus norvegicus [Yokom 2014]
- FMN (regulation of the FMN module conformational equilibrium, overview); Drosophila melanogaster [Ray 2007b]
- FMN (required); Homo sapiens, Mus musculus, Bos taurus [Werner-Felmayer 1993, Siddhanta 1996, Baek 1993, Nam 1998, Chen 2007]
- FMN (required for catalysis); Mus musculus [Li 2007]
- FMN (the enzyme bears Ca2+/calmodulin dependent FAD and FMN containing reductase domain which transfers electrons from NADPH to a variety of acceptors); Sus scrofa [Klatt 1992b]
- FMN (tightly enzyme-bound); Mus musculus [Pufahl 1992, Hevel 1992]
- FMN (wild-type and mutant C415H contain 0.8 and 0.9 mol per mol of subunit, respectively); Mus musculus [Richards 1996]
- FMNH2; Rattus norvegicus [Wei 2008]
- heme; Rattus norvegicus, Mus musculus, Drosophila melanogaster, Triatoma infestans, Bacillus subtilis, Homo sapiens [Wang 2005, Panda 2003, Ray 2007a, Settembrini 2007, Wang 2007b, Wei 2008, Yan 2020, Chennoufi 2019, Guerby 2021, Seckler 2020]
- heme (an inverse correlation exists between FMN shielding and the cytochrome c reductase activity); Rattus norvegicus [Tiso 2007]
- heme (frequencies of electron transfer, overview); Staphylococcus aureus, Bacillus subtilis [Chartier 2007b]
- heme (the heme is coordinated by a cysteine residue on the proximal side, and the substrates, Arg or N-hydroxy-L-arginine, bind above the heme iron atom in the distal pocket, while the cofactor, tetrahydrobiopterin, binds along the side of the heme); Mus musculus [Li 2007]
- heme b (bound, quantitative determination); Staphylococcus aureus, Bacillus subtilis [Chartier 2007a]
- NADH; Homo sapiens [Guerby 2021]
- NADP+ (binding mechanism); Bos taurus [Ilagan 2008]
- NADPH; Rattus norvegicus, Mus musculus, Homo sapiens, Sus scrofa, Bos taurus, Ovis aries, Drosophila melanogaster, Nicotiana tabacum, Bacillus subtilis, Aplysia californica, Leishmania amazonensis, Bacillus anthracis, Lithobates pipiens, Ganoderma applanatum, Cricetulus griseus, Staphylococcus aureus, Triatoma infestans, Holothuria arguinensis [Knowles 1990a, Bredt 1990, Stuehr 1992, Pufahl 1992, Klatt 1992a, Hevel 1992, White 1992, Klatt 1992b, Xie 1992, Stuehr 1991a, Ohshima 1992, Schmidt 1991, Hevel 1991, Yui 1991b, Stuehr 1991b, Mayer 1990, Kosuga 1990, Wolff 1992, Leber 1999, Iwasaki 1999, Xia 1998, McMillan 2000, Campos 1995, Siddhanta 1996, Rusche 1998]
- NADPH; further papers [Ghosh 1995, Nam 1998, Mittal 1994, Wever 1997, Conrad 2002, Garcia-Pascual 1996, Richards 1996, Wolff 1994, Reif 1995, Abu-Soud 1995, Lacza 2001, Sengupta 2003, Wang 2005, Chandok 2003, Panda 2003, Panda 2004, Wang 2004, Bodnarova 2005, Calderon-Cortes 2006, Genestra 2006, Midha 2005, Marchal 2005, Wilson 2005, Xia 2006, Jackson 2005]
- NADPH; further papers [Soto 2006, Zemojtel 2006, Acharya 2005, Ghosh 2006, Saini 2006, Ishii 2006, Wei 2005, Karmohapatra 2007, Krieglstein 2007, Chartier 2007a, Ray 2007a, Settembrini 2007, Langnaese 2007, Marechal 2007, Chartier 2007b, Wang 2007b, Gao 2007, Wei 2008, Huang 2008, Carrier 2007, Kim 2008, Mikula 2009, Tran 2008, Lee 2008, Schmidt 2008]
- NADPH; further papers [de Visser 2008, Sabat 2009, Li 2008, Tran 2009, Nishida 2008, Igarashi 2009, Cantoni 2008, Ghafourifar 2008, Aquilano 2008, Serfozo 2008, Rosa 2008, Jin 2009, Dooley 2008, Yan 2020, Hristov 2019, Chennoufi 2019, Di Natale 2022, Yan 2021, Marquet 2020]
- NADPH (1 mM); Rattus norvegicus [Sullivan 2008]
- NADPH (NADPH-dependent dioxygenase); Mus musculus, Bos taurus [Hecker 1991]
- NADPH (at high concentration inhibits dimer reconstitution from subunits); Mus musculus [Baek 1993]
- NADPH (binding mechanism); Bos taurus [Ilagan 2008]
- NADPH (binding site sequence, overview); Bos taurus [Widdison 2007]
- NADPH (binding structure of NADP(H) to wild-type and truncation mutant enzyme lacking parts of the C-terminus, overview); Rattus norvegicus [Tiso 2007]
- NADPH (crude preparation requires only NADPH as cofactor); Rattus norvegicus [Knowles 1990b]

References:
[Knowles 1990a] Knowles, R.G.; Merrett, M.; Salter, M.; Moncada, S. Differential induction of brain, lung and liver nitric oxide synthase by endotoxin in the rat (1990), Biochem. J., 270, 833-836.
[Bredt 1990] Bredt, D.S.; Snyder, S.H. Isolation of nitric oxide synthetase, a calmodulin-requiring enzyme (1990), Proc. Natl. Acad. Sci. USA, 87, 682-685.
[Stuehr 1992] Stuehr, D.J.; Ikeda-Saito, M. Spectral characterization of brain and macrophage nitric oxide synthases. Cytochrome P-450-like hemeproteins that contain a flavin semiquinone radical (1992), J. Biol. Chem., 267, 20547-20550.
[Pufahl 1992] Pufahl, R.A.; Nanjappan, P.G.; Woodard, R.W.; Marletta, M.A. Mechanistic probes of N-hydroxylation of L-arginine by the inducible nitric oxide synthase from murine macrophages (1992), Biochemistry, 31, 6822-6828.
[Klatt 1992a] Klatt, P.; Heinzel, B.; Mayer, B.; Ambach, E.; Werner-Felmayer, G.; Wachter, H.; Werner, E.R. Stimulation of human nitric oxide synthase by tetrahydrobiopterin and selective binding of the cofactor (1992), FEBS Lett., 305, 160-162.
[Hevel 1992] Hevel, J.M.; Marletta, M.A. Macrophage nitric oxide synthase: relationship between enzyme-bound tetrahydrobiopterin and synthase activity (1992), Biochemistry, 31, 7160-7165.
[Schmidt 1992] Schmidt, H.H.H.W.; Smith, R.M.; Nakane, M.; Murad, F. Ca2+/calmodulin-dependent NO synthase type I: a biopteroflavoprotein with Ca2+/calmodulin-independent diaphorase and reductase activities (1992), Biochemistry, 31, 3243-3249.
[White 1992] White, K.A.; Marletta, M.A. Nitric oxide synthase is a cytochrome P-450 type hemoprotein (1992), Biochemistry, 31, 6627-6631.
[Klatt 1992b] Klatt, P.; Heinzel, B.; John, M.; Kastner, M.; Böhme, E.; Mayer, B. Ca2+/calmodulin-dependent cytochrome c reductase activity of brain nitric oxide synthase (1992), J. Biol. Chem., 267, 11374-11378.
[Xie 1992] Xie, Q.W.; Hearn, J.C.; Calaycay, J.; Mumford, R.A.; Swiderek, K.M.; Lee, T.D.; Ding, A.; Troso, T.; Nathan, C. Cloning and characterization of inducible nitric oxide synthase from mouse macrophages (1992), Science, 256, 225-228.
[Stuehr 1991a] Stuehr, D.J.; Cho, H.J.; Kwon, N.S.; Weise, M.F.; Nathan, C.F. Purification and characterization of the cytokine-induced macrophage nitric oxide synthase: an FAD- and FMN-containing flavoprotein (1991), Proc. Natl. Acad. Sci. USA, 88, 7773-7777.
[Hiki 1992] Hiki, K.; Hattori, R.; Kawai, C.; Yui, Y. Purification of insoluble nitric oxide synthase from rat cerebellum (1992), J. Biochem., 111, 556-558.
[Ohshima 1992] Ohshima, H.; Oguchi, S.; Adachi, H.; Iida, S.; Suzuki, H.; Sugimura, T.; Esumi, H. Purification of nitric oxide synthase from bovine brain: immunological characterization and tissue distribution (1992), Biochem. Biophys. Res. Commun., 183, 238-244.
[Hecker 1991] Hecker, M.; Walsh, D.T.; Vane, J.R. On the substrate specificity of nitric oxide synthase (1991), FEBS Lett., 294, 221-224.
[Schmidt 1991] Schmidt, H.H.H.W.; Murad, F. Purification and characterization of a human NO synthase (1991), Biochem. Biophys. Res. Commun., 181, 1372-1377.
[Hevel 1991] Hevel, J.M.; White, K.A.; Marletta, M.A. Purification of the inducible murine macrophage nitric oxide synthase. Identification as a flavoprotein (1991), J. Biol. Chem., 266, 22789-22791.
[Yui 1991b] Yui, Y.; Hattori, R.; Kosuga, K.; Eizawa, H.;Hiki, K.; Ohkawa, S.; Ohnishi, K.; Terao, S.; Kawai, C. Calmodulin-independent nitric oxide synthase from rat polymorphonuclear neutrophils (1991), J. Biol. Chem., 266, 3369-3371.
[Stuehr 1991b] Stuehr, D.J.; Fasehun, O.A.; Kwon, N.S.; Gross, S.S.; Gonzalez, J.A.; Levi, R.; Nathan, C.F. Inhibition of macrophage and endothelial cell nitric oxide synthase by diphenyleneiodonium and its analogs (1991), FASEB J., 5, 98-103.
[Knowles 1990b] Knowles, R.G.; Palacios, M.; Palmer, R.M.J.; Moncada, S. Kinetic characteristics of nitric oxide synthase from rat brain (1990), Biochem. J., 269, 207-210.
[Mayer 1990] Mayer, B.; John, M.; Böhme, E. Purification of a Ca2+/calmodulin-dependent nitric oxide synthase from porcine cerebellum. Cofactor-role of tetrahydrobiopterin (1990), FEBS Lett., 277, 215-219.
[Kosuga 1990] Kosuga, K.; Yui, Y.; Hattori, R.; Eizawa, H.;Hiki, K.; Kawai, C. Stabilizing factor(s) of nitric oxide (NO) synthetase (1990), Biochem. Biophys. Res. Commun., 172, 705-708.
[Wolff 1992] Wolff, D.J.; Datto, G.A. Identification and characterization of a calmodulin-dependent nitric oxide synthase from GH3 pituitary cells (1992), Biochem. J., 285, 201-206.
[Werner-Felmayer 1993] Werner-Felmayer, G.; Werner, E.R.; Fuchs, D.; Hausen, A.; Mayer, B.; Reibnegger, G.; Weiss, G.; Wachter, H. Calcium/calmodulin-dependent nitric oxide synthase activity in the human cervix carcinoma cell line ME-180 (1993), Biochem. J., 289, 357-361.
[Leber 1999] Leber, A.; Hemmens, B.; Klosch, B.; Goessler, W.; Raber, G.; Mayer, B.; Schmidt, K. Characterization of recombinant human endothelial nitric-oxide synthase purified from the yeast Pichia pastoris (1999), J. Biol. Chem., 274, 37658-37664.
[Iwasaki 1999] Iwasaki, T.; Hori, H.; Hayashi, Y.; Nishino, T.; Tamura, K.; Oue, S.; Iizuka, T.; Ogura, T.; Esumi, H. Characterization of mouse nNOS2, a natural variant of neuronal nitric-oxide synthase produced in the central nervous system by selective alternative splicing (1999), J. Biol. Chem., 274, 17559-17566.
[Xia 1998] Xia, Y.; Tsai, A.L.; Berka, V.; Zweier, J.L. Superoxide generation from endothelial nitric-oxide synthase. A Ca2+/calmodulin-dependent and tetrahydrobiopterin regulatory process (1998), J. Biol. Chem., 273, 25804-25808.
[McMillan 2000] McMillan, K.; Adler, M.; Auld, D.S.; Baldwin, J.J.; Blasko, E.; Browne, L.J.; Chelsky, D.; Davey, D.; Dolle, R.E.; Eagen, K.A.; Erickson, S.; Feldman, R.I.; Glaser, C.B.; Mallari, C.; Morrissey, M.M.; Ohlmeyer, M.H.J.; Pan, G.; Parkinson, J.F.; Phillips, G.B.; Polokoff, M.A.; Sigal, N.H.; Vergona, R.; Whitlow, M.; Young, T.A.; Devlin, J.J Allosteric inhibitors of inducible nitric oxide synthase dimerization discovered via combinatorial chemistry (2000), Proc. Natl. Acad. Sci. USA, 97, 1506-1511.
[Campos 1995] Campos, K.L.; Giovanelli, J.; Kaufman, S. Characteristics of the nitric oxide synthase-catalyzed conversion of arginine to N-hydroxyarginine, the first oxygenation step in the enzymic synthesis of nitric oxide (1995), J. Biol. Chem., 270, 1721-1728.
[Siddhanta 1996] Siddhanta, U.; Wu, C.; Abu-Soud, H.M.; Zhang, J.; Ghosh, D.K.; Stuehr, D.J. Heme iron reduction and catalysis by a nitric oxide synthase heterodimer containing one reductase and two oxygenase domains (1996), J. Biol. Chem., 271, 7309-7312.
[Rusche 1998] Rusche, K.M.; Spiering, M.M.; Marletta, M.A. Reactions catalyzed by tetrahydrobiopterin-free nitric oxide synthase (1998), Biochemistry, 37, 15503-15512.
[Baek 1993] Baek, K.J.; Thiel, B.A.; Lucas, S.; Stuehr, D.J. Macrophage nitric oxide synthase subunits. Purification, characterization, and role of prosthetic groups and substrate in regulating their association into a dimeric enzyme (1993), J. Biol. Chem., 268, 21120-21129.
[Cote 1996] Cote, J.F.; Roberge, A.G. Nitric oxide synthase in cat brain: cofactors - enzyme-substrate interaction (1996), Free Radic. Biol. Med., 21, 109-115.
[Ghosh 1995] Ghosh, D.K.; Stuehr, D.J. Macrophage NO synthase: characterization of isolated oxygenase and reductase domains reveals a head-to-head subunit interaction (1995), Biochemistry, 34, 801-807.
[Nam 1998] Nam, S.W.; Seo, D.W.; Sung, D.S.; Han, J.W.; Hong, S.Y.; Lee, H.W. Nitric oxide synthase from bovine pancreas: purification and characterization (1998), Arch. Pharm. Res., 21, 128-134.
[Mittal 1994] Mittal, C.K.; Jadhav, A.L. Calcium-dependent inhibition of constitutive nitric oxide synthase (1994), Biochem. Biophys. Res. Commun., 203, 8-15.
[Wever 1997] Wever, R.M.F.; Van Dam, T.; Van Rijn, H.J.M.; De Groot, F.; Rabelink, T.J. Tetrahydrobiopterin regulates superoxide and nitric oxide generation by recombinant endothelial nitric oxide synthase (1997), Biochem. Biophys. Res. Commun., 237, 340-344.
[Conrad 2002] Conrad, K.P.; Powers, R.W.; Davis, A.K.; Novak, J. Citrulline is not the major product using the standard NOS activity assay on renal cortical homogenates (2002), Am. J. Physiol., 282, R303-R310.
[Garcia-Pascual 1996] Garcia-Pascual, A.; Costa, G.; Labadia, A.; Persson, K.; Triguero, D. Characterization of nitric oxide synthase activity in sheep urinary tract: functional implications (1996), Br. J. Pharmacol., 118, 905-914.
[Richards 1996] Richards, M.K.; Clague, M.J.; Marletta, M.A. Characterization of C415 mutants of neuronal nitric oxide synthase (1996), Biochemistry, 35, 7772-7780.
[Wolff 1994] Wolff, D.J.; Lubeskie, A.; Umansky, S. The inhibition of the constitutive bovine endothelial nitric oxide synthase by imidazole and indazole agents (1994), Arch. Biochem. Biophys., 314, 360-366.
[Reif 1995] Reif, D.W.; McCreedy, S.A. N-Nitro-L-arginine and N-monomethyl-L-arginine exhibit a different pattern of inactivation toward the three nitric oxide synthases (1995), Arch. Biochem. Biophys., 320, 170-176.
[Gerber 1997] Gerber, N.C.; Nishida, C.R.; de Montellano, P.R.O. Characterization of human liver inducible nitric oxide synthase expressed in Escherichia coli (1997), Arch. Biochem. Biophys., 343, 249-253.
[Abu-Soud 1995] Abu-Soud, H.M.; Loftus, M.; Stuehr, D.J. Subunit dissociation and unfolding of macrophage NO synthase: relationship between enzyme structure, prosthetic group binding, and catalytic function (1995), Biochemistry, 34, 11167-11175.
[Lacza 2001] Lacza, Z.; Puskar, M.; Figueroa, J.P.; Zhang, J.; Rajapakse, N.; Busija, D.W. Mitochondrial nitric oxide synthase is constitutively active and is functionally upregulated in hypoxia (2001), Free Radic. Biol. Med., 31, 1609-1615.
[Presta 1997] Presta, A.; Liu, J.; Sessa, W.C.; Stuehr, D.J. Substrate binding and calmodulin binding to endothelial nitric oxide synthase coregulate its enzymic activity (1997), Nitric Oxide, 1, 74-87.
[Sengupta 2003] Sengupta, R.; Sahoo, R.; Mukherjee, S.; Regulski, M.; Tully, T.; Stuehr, D.J.; Ghosh, S. Characterization of Drosophila nitric oxide synthase: a biochemical study (2003), Biochem. Biophys. Res. Commun., 306, 590-597.
[Wang 2005] Wang, Z.Q.; Wei, C.C.; Santolini, J.; Panda, K.; Wang, Q.; Stuehr, D.J. A tryptophan that modulates tetrahydrobiopterin-dependent electron transfer in nitric oxide synthase regulates enzyme catalysis by additional mechanisms (2005), Biochemistry, 44, 4676-4690.
[Chandok 2003] Chandok, M.R.; Ytterberg, A.J.; van Wijk, K.J.; Klessig, D.F. The pathogen-inducible nitric oxide synthase (iNOS) in plants is a variant of the P protein of the glycine decarboxylase complex (2003), Cell, 113, 469-482.
[Panda 2003] Panda, K.; Adak, S.; Aulak, K.S.; Santolini, J.; McDonald, J.F.; Stuehr, D.J. Distinct influence of N-terminal elements on neuronal nitric-oxide synthase structure and catalysis (2003), J. Biol. Chem., 278, 37122-37131.
[Panda 2004] Panda, K.; Adak, S.; Konas, D.; Sharma, M.; Stuehr, D.J. A conserved aspartate (Asp-1393) regulates NADPH reduction of neuronal nitric-oxide synthase: implications for catalysis (2004), J. Biol. Chem., 279, 18323-18333.
[Wang 2004] Wang, Z.Q.; Wei, C.C.; Sharma, M.; Pant, K.; Crane, B.R.; Stuehr, D.J. A conserved Val to Ile switch near the heme pocket of animal and bacterial nitric-oxide synthases helps determine their distinct catalytic profiles (2004), J. Biol. Chem., 279, 19018-19025.
[Bodnarova 2005] Bodnarova, M.; Martasek, P.; Moroz, L.L. Calcium/calmodulin-dependent nitric oxide synthase activity in the CNS of Aplysia californica: biochemical characterization and link to cGMP pathways (2005), J. Inorg. Biochem., 99, 922-928.
[Calderon-Cortes 2006] Calderon-Cortes, E.; Clemente-Guerrero, M.; Sierra-Campos, E.; Cortes-Rojo, C.; Gaona-Zamudio, F.J.; Villalobos-Molina, R.; Saavedra-Molina, A. Functional characterization of brain mitochondrial nitric oxide synthase during hypertension and aging (2006), Amino Acids, 30, 73-80.
[Genestra 2006] Genestra, M.; Guedes-Silva, D.; Souza, W.J.; Cysne-Finkelstein, L.; Soares-Bezerra, R.J.; Monteiro, F.P.; Leon, L.L. Nitric oxide synthase (NOS) characterization in Leishmania amazonensis axenic amastigotes (2006), Arch. Med. Res., 37, 328-333.
[Midha 2005] Midha, S.; Mishra, R.; Aziz, M.A.; Sharma, M.; Mishra, A.; Khandelwal, P.; Bhatnagar, R. Cloning, expression, and characterization of recombinant nitric oxide synthase-like protein from Bacillus anthracis (2005), Biochem. Biophys. Res. Commun., 336, 346-356.
[Marchal 2005] Marchal, S.; Gorren, A.C.; Andersson, K.K.; Lange, R. Hunting oxygen complexes of nitric oxide synthase at low temperature and high pressure (2005), Biochem. Biophys. Res. Commun., 338, 529-535.
[Wilson 2005] Wilson, D.J.; Rafferty, S.P.; Konermann, L. Kinetic unfolding mechanism of the inducible nitric oxide synthase oxygenase domain determined by time-resolved electrospray mass spectrometry (2005), Biochemistry, 44, 2276-2283.
[Xia 2006] Xia, Y.; Berlowitz, C.O.; Zweier, J.L. PIN inhibits nitric oxide and superoxide production from purified neuronal nitric oxide synthase (2006), Biochim. Biophys. Acta, 1760, 1445-1449.
[Jackson 2005] Jackson, S.A.; Sahni, S.; Lee, L.; Luo, Y.; Nieduzak, T.R.; Liang, G.; Chiang, Y.; Collar, N.; Fink, D.; He, W.; Laoui, A.; Merrill, J.; Boffey, R.; Crackett, P.; Rees, B.; Wong, M.; Guilloteau, J.P.; Mathieu, M.; Rebello, S.S. Design, synthesis and characterization of a novel class of coumarin-based inhibitors of inducible nitric oxide synthase (2005), Bioorg. Med. Chem., 13, 2723-2739.
[Soto 2006] Soto, I.; Lopez-Roca, T.; Blagburn, J.M.; Blanco, R.E. Changes in nNOS and NADPH diaphorase in frog retina and tectum after axotomy and FGF-2 application (2006), Brain Res., 1103, 65-75.
[Zemojtel 2006] Zemojtel, T.; Kolanczyk, M.; Kossler, N.; Stricker, S.; Lurz, R.; Mikula, I.; Duchniewicz, M.; Schuelke, M.; Ghafourifar, P.; Martasek, P.; Vingron, M.; Mundlos, S. Mammalian mitochondrial nitric oxide synthase: characterization of a novel candidate (2006), FEBS Lett., 580(2), 455-462.
[Chen 2007] Chen, K.; Popel, A.S. Vascular and perivascular nitric oxide release and transport: Biochemical pathways of neuronal nitric oxide synthase (NOS1) and endothelial nitric oxide synthase (NOS3) (2007), Free Radic. Biol. Med., 42, 811-822.
[Acharya 2005] Acharya, K.; Yonzone, P.; Rai, M.; Rupa, A. Antioxidant and nitric oxide synthase activation properties of Ganoderma applanatum (2005), Indian J. Exp. Biol., 43, 926-929.
[Ghosh 2006] Ghosh, D.K.; Holliday, M.A.; Thomas, C.; Weinberg, J.B.; Smith, S.M.; Salerno, J.C. Nitric-oxide synthase output state. Design and properties of nitric-oxide synthase oxygenase/FMN domain constructs (2006), J. Biol. Chem., 281, 14173-14183.
[Saini 2006] Saini, R.; Patel, S.; Saluja, R.; Sahasrabuddhe, A.A.; Singh, M.P.; Habib, S.; Bajpai, V.K.; Dikshit, M. Nitric oxide synthase localization in the rat neutrophils: immunocytochemical, molecular, and biochemical studies (2006), J. Leukoc. Biol., 79, 519-528.
[Ishii 2006] Ishii, H.; Shibuya, K.; Ohta, Y.; Mukai, H.; Uchino, S.; Takata, N.; Rose, J.A.; Kawato, S. Enhancement of nitric oxide production by association of nitric oxide synthase with N-methyl-D-aspartate receptors via postsynaptic density 95 in genetically engineered Chinese hamster ovary cells: real-time fluorescence imaging using nitric oxide sensiti (2006), J. Neurochem., 96, 1531-1539.
[Wei 2005] Wei, C.L.; Hon, W.M.; Lee, K.H.; Khoo, H.E. Temporal expression of hepatic inducible nitric oxide synthase in liver cirrhosis (2005), World J. Gastroenterol., 11, 362-367.
[Karmohapatra 2007] Karmohapatra, S.K.; Chakraborty, K.; Kahn, N.N.; Sinha, A.K. The role of nitric oxide in aspirin induced thrombolysis in vitro and the purification of aspirin activated nitric oxide synthase from human blood platelets (2007), Am. J. Hematol., 82, 986-995.
[Krieglstein 2007] Krieglstein, C.F.; Anthoni, C.; Cerwinka, W.H.; Stokes, K.Y.; Russell, J.; Grisham, M.B.; Granger, D.N. Role of blood- and tissue-associated inducible nitric-oxide synthase in colonic inflammation (2007), Am. J. Pathol., 170, 490-496.
[Chartier 2007a] Chartier, F.J.; Couture, M. Interactions between substrates and the haem-bound nitric oxide of ferric and ferrous bacterial nitric oxide synthases (2007), Biochem. J., 401, 235-245.
[Ray 2007a] Ray, S.S.; Tejero, J.; Wang, Z.Q.; Dutta, T.; Bhattacharjee, A.; Regulski, M.; Tully, T.; Ghosh, S.; Stuehr, D.J. Oxygenase domain of Drosophila melanogaster nitric oxide synthase: unique kinetic parameters enable a more efficient NO release (2007), Biochemistry, 46, 11857-11864.
[Ray 2007b] Ray, S.S.; Sengupta, R.; Tiso, M.; Haque, M.M.; Sahoo, R.; Konas, D.W.; Aulak, K.; Regulski, M.; Tully, T.; Stuehr, D.J.; Ghosh, S. Reductase domain of Drosophila melanogaster nitric-oxide synthase: redox transformations, regulation, and similarity to mammalian homologues (2007), Biochemistry, 46, 11865-11873.
[Tiso 2007] Tiso, M.; Tejero, J.; Panda, K.; Aulak, K.S.; Stuehr, D.J. Versatile regulation of neuronal nitric oxide synthase by specific regions of its C-terminal tail (2007), Biochemistry, 46, 14418-14428.
[Settembrini 2007] Settembrini, B.P.; Coronel, M.F.; Nowicki, S.; Nighorn, A.J.; Villar, M.J. Distribution and characterization of nitric oxide synthase in the nervous system of Triatoma infestans (Insecta: Heteroptera) (2007), Cell Tissue Res., 328, 421-430.
[Langnaese 2007] Langnaese, K.; Richter, K.; Smalla, K.H.; Krauss, M.; Thomas, U.; Wolf, G.; Laube, G. Splice-isoform specific immunolocalization of neuronal nitric oxide synthase in mouse and rat brain reveals that the PDZ-complex-building nNOSalpha beta-finger is largely exposed to antibodies (2007), Dev. Neurobiol., 67, 422-437.
[Li 2007] Li, D.; Kabir, M.; Stuehr, D.J.; Rousseau, D.L.; Yeh, S.R. Substrate- and isoform-specific dioxygen complexes of nitric oxide synthase (2007), J. Am. Chem. Soc., 129, 6943-6951.
[Marechal 2007] Marechal, A.; Mattioli, T.A.; Stuehr, D.J.; Santolini, J. Activation of peroxynitrite by inducible nitric-oxide synthase: a direct source of nitrative stress (2007), J. Biol. Chem., 282, 14101-14112.
[Chartier 2007b] Chartier, F.J.; Couture, M. Substrate-specific interactions with the heme-bound oxygen molecule of nitric-oxide synthase (2007), J. Biol. Chem., 282, 20877-20886.
[Wang 2007b] Wang, Z.; Lawson, R.J.; Buddha, M.R.; Wei, C.; Crane, B.R.; Munro, A.W.; Stuehr, D.J. Bacterial flavodoxins support nitric oxide production by Bacillus subtilis nitric-oxide synthase (2007), J. Biol. Chem., 282, 2196-2202.
[Gao 2007] Gao, Y.T.; Roman, L.J.; Martasek, P.; Panda, S.P.; Ishimura, Y.; Masters, B.S. Oxygen metabolism by endothelial nitric-oxide synthase (2007), J. Biol. Chem., 282, 28557-28565.
[Wei 2008] Wei, C.C.; Wang, Z.Q.; Tejero, J.; Yang, Y.P.; Hemann, C.; Hille, R.; Stuehr, D.J. Catalytic reduction of a tetrahydrobiopterin radical within nitric-oxide synthase (2008), J. Biol. Chem., 283, 11734-11742.
[Huang 2008] Huang, D.; Cai, D.T.; Chua, R.Y.; Kemeny, D.M.; Wong, S.H. Nitric-oxide synthase 2 interacts with CD74 and inhibits its cleavage by caspase during dendritic cell development (2008), J. Biol. Chem., 283, 1713-1722.
[Ilagan 2008] Ilagan, R.P.; Tiso, M.; Konas, D.W.; Hemann, C.; Durra, D.; Hille, R.; Stuehr, D.J. Differences in a conformational equilibrium distinguish catalysis by the endothelial and neuronal nitric-oxide synthase flavoproteins (2008), J. Biol. Chem., 283, 19603-19615.
[Carrier 2007] Carrier, E.; Brochu, I.; de Brum-Fernandes, A.J.; DOrleans-Juste, P. The inducible nitric-oxide synthase modulates endothelin-1-dependent release of prostacyclin and inhibition of platelet aggregation ex vivo in the mouse (2007), J. Pharmacol. Exp. Ther., 323, 972-978.
[Widdison 2007] Widdison, S.; Ashley, G.R.; Howard, C.J.; Coffey, T.J. Characterisation of bovine inducible nitric oxide synthase (2007), Vet. Immunol. Immunopathol., 117, 302-309.
[Kim 2008] Kim, J.; Park, H.; Myung-Hyun, J.; Han, S.H.; Chung, H.; Lee, J.S.; Park, J.S.; Yoon, M.Y. The effects of anthrax lethal factor on the macrophage proteome: potential activity on nitric oxide synthases (2008), Arch. Biochem. Biophys., 472, 58-64.
[Mikula 2009] Mikula, I.; Durocher, S.; Martasek, P.; Mutus, B.; Slama-Schwok, A. Isoform-specific differences in the nitrite reductase activity of nitric oxide synthases under hypoxia (2009), Biochem. J., 418, 673-682.
[Tran 2008] Tran, Q.K.; Leonard, J.; Black, D.J.; Persechini, A. Phosphorylation within an autoinhibitory domain in endothelial nitric oxide synthase reduces the Ca2+ concentrations required for calmodulin to bind and activate the enzyme (2008), Biochemistry, 47, 7557-7566.
[Lee 2008] Lee, Y.Z.; Yang, C.W.; Kang, I.J.; Wu, S.H.; Chao, Y.S.; Chern, J.H.; Lee, S.J. Analogues of 2-phenyl-ethenesulfonic acid phenyl ester have dual functions of inhibiting expression of inducible nitric oxide synthase and activating peroxisome proliferator-activated receptor gamma (2008), Bioorg. Med. Chem. Lett., 18, 5676-5679.
[Sullivan 2008] Sullivan, J.; Smart, E.; Pollock, D.; Pollock, J. Influence of salt on subcellular localization of nitric oxide synthase activity and expression in the renal inner medulla (2008), Clin. Exp. Pharmacol. Physiol., 35, 120-125.
[Schmidt 2008] Schmidt, A.; Bilgasem, S.; Lorkowski, S.; Vischer, P.; Voelker, W.; Breithardt, G.; Siegel, G.; Buddecke, E. Exogenous nitric oxide regulates activity and synthesis of vascular endothelial nitric oxide synthase (2008), Eur. J. Clin. Invest., 38, 476-485.
[de Visser 2008] de Visser, S.P.; Tan, L.S. Is the bound substrate in nitric oxide synthase protonated or neutral and what is the active oxidant that performs substrate hydroxylation? (2008), J. Am. Chem. Soc., 130, 12961-12974.
[Sabat 2009] Sabat, J.; Stuehr, D.J.; Yeh, S.R.; Rousseau, D.L. Characterization of the proximal ligand in the P420 form of inducible nitric oxide synthase (2009), J. Am. Chem. Soc., 131, 12186-12192.
[Li 2008] Li, H.; Das, A.; Sibhatu, H.; Jamal, J.; Sligar, S.G.; Poulos, T.L. Exploring the electron transfer properties of neuronal nitric-oxide synthase by reversal of the FMN redox potential (2008), J. Biol. Chem., 283, 34762-34772.
[Tran 2009] Tran, Q.K.; Leonard, J.; Black, D.J.; Nadeau, O.W.; Boulatnikov, I.G.; Persechini, A. Effects of combined phosphorylation at Ser-617 and Ser-1179 in endothelial nitric-oxide synthase on EC50(Ca2+) values for calmodulin binding and enzyme activation (2009), J. Biol. Chem., 284, 11892-11899.
[Nishida 2008] Nishida, C.R.; Ortiz de Montellano, P.R. Reductive heme-dependent activation of the n-oxide prodrug AQ4N by nitric oxide synthase (2008), J. Med. Chem., 51, 5118-5120.
[Igarashi 2009] Igarashi, J.; Li, H.; Jamal, J.; Ji, H.; Fang, J.; Lawton, G.R.; Silverman, R.B.; Poulos, T.L. Crystal structures of constitutive nitric oxide synthases in complex with de novo designed inhibitors (2009), J. Med. Chem., 52, 2060-2066.
[Cantoni 2008] Cantoni, O.; Palomba, L.; Persichini, T.; Mariotto, S.; Suzuki, H.; Colasanti, M. Pivotal role of arachidonic acid in the regulation of neuronal nitric oxide synthase activity and inducible nitric oxide synthase expression in activated astrocytes (2008), Methods Enzymol., 440, 243-252.
[Ghafourifar 2008] Ghafourifar, P.; Parihar, M.S.; Nazarewicz, R.; Zenebe, W.J.; Parihar, A. Detection assays for determination of mitochondrial nitric oxide synthase activity; advantages and limitations (2008), Methods Enzymol., 440, 317-334.
[Aquilano 2008] Aquilano, K.; Baldelli, S.; Rotilio, G.; Ciriolo, M.R. Role of nitric oxide synthases in Parkinsons disease: a review on the antioxidant and anti-inflammatory activity of polyphenols (2008), Neurochem. Res., 33, 2416-2426.
[Serfozo 2008] Serfozo, Z.; Kiss, P.; Kukor, Z.; Lontay, B.; Palatka, K.; Varga, V.; Erdodi, F.; Elekes, K. Thyroid hormones affect the level and activity of nitric oxide synthase in rat cerebral cortex during postnatal development (2008), Neurochem. Res., 33, 569-578.
[Rosa 2008] Rosa, S.C.; Judas, F.; Lopes, M.C.; Mendes, A.F. Nitric oxide synthase isoforms and NF-kappaB activity in normal and osteoarthritic human chondrocytes: regulation by inducible nitric oxide (2008), Nitric Oxide, 19, 276-283.
[Jin 2009] Jin, B.Y.; Sartoretto, J.L.; Gladyshev, V.N.; Michel, T. Endothelial nitric oxide synthase negatively regulates hydrogen peroxide-stimulated AMP-activated protein kinase in endothelial cells (2009), Proc. Natl. Acad. Sci. USA, 106, 17343-17348.
[Dooley 2008] Dooley, A.; Low, S.Y.; Holmes, A.; Kidane, A.G.; Abraham, D.J.; Black, C.M.; Bruckdorfer, K.R. Nitric oxide synthase expression and activity in the tight-skin mouse model of fibrosis (2008), Rheumatology, 47, 272-280.
[Li 2012a] Li, W.; Chen, L.; Fan, W.; Feng, C. Comparing the temperature dependence of FMN to heme electron transfer in full length and truncated inducible nitric oxide synthase proteins (2012), FEBS Lett., 586, 159-162.
[Li 2013b] Li, H.; Jamal, J.; Chreifi, G.; Venkatesh, V.; Abou-Ziab, H.; Poulos, T.L. Dissecting the kinetics of the NADP(+)-FADH2 charge transfer complex and flavin semiquinones in neuronal nitric oxide synthase (2013), J. Inorg. Biochem., 124, 1-10.
[Sobolewska-Stawiarz 2014] Sobolewska-Stawiarz, A.; Leferink, N.G.; Fisher, K.; Heyes, D.J.; Hay, S.; Rigby, S.E.; Scrutton, N.S. Energy landscapes and catalysis in nitric-oxide synthase (2014), J. Biol. Chem., 289, 11725-11738 .
[Yokom 2014] Yokom, A.L.; Morishima, Y.; Lau, M.; Su, M.; Glukhova, A.; Osawa, Y.; Southworth, D.R. Architecture of the nitric-oxide synthase holoenzyme reveals large conformational changes and a calmodulin-driven release of the FMN domain (2014), J. Biol. Chem., 289, 16855-16865 .
[Dai 2017] Dai, Y.; Haque, M.M.; Stuehr, D.J. Restricting the conformational freedom of the neuronal nitric-oxide synthase flavoprotein domain reveals impact on electron transfer and catalysis (2017), J. Biol. Chem., 292, 6753-6764 .
[Yan 2020] Yan, J.; Shang, F.F.; He, A.; Hu, S.; Luo, S.; Xia, Y. N-Glycosylation at Asn695 might suppress inducible nitric oxide synthase activity by disturbing electron transfer (2020), Acta Biochim. Biophys. Sin., 52, 1360-1372 .
[Hristov 2019] Hristov, M.; Landzhov, B.; Yakimova, K. Increased NADPH-diaphorase reactivity in the hypothalamic paraventricular nucleus and tanycytes following systemic administration of leptin in rats (2019), Acta Histochem., 121, 690-694 .
[Chennoufi 2019] Chennoufi, R.; Cabrie, A.; Nguyen, N.H.; Bogliotti, N.; Simon, F.; Cinquin, B.; Tauc, P.; Boucher, J.L.; Slama-Schwok, A.; Xie, J.; Deprez, E. Light-induced formation of NO in endothelial cells by photoactivatable NADPH analogues targeting nitric-oxide synthase (2019), Biochim. Biophys. Acta, 1863, 1127-1137 .
[Di Natale 2022] Di Natale, M.R.; Hunne, B.; Liew, J.J.M.; Fothergill, L.J.; Stebbing, M.J.; Furness, J.B. Morphologies, dimensions and targets of gastric nitric oxide synthase neurons (2022), Cell Tissue Res., 388, 19-32 .
[Yan 2021] Yan, T.; Kong, Y.; Fan, W.; Kang, J.; Chen, H.; He, H.; Huang, F. Expression of nitric oxide synthases in rat odontoblasts and the role of nitric oxide in odontoblastic differentiation of rat dental papilla cells (2021), Dev. Growth Differ., 63, 354-371 .
[Marquet 2020] Marquet, N.; Canario, A.; Power, D. Localization and distribution of nitric oxide synthase and other neuronal markers in the podia of Holothuria arguinensis (2020), Invertebr. Biol., 139, e12298 .
[Guerby 2021] Guerby, P.; Tasta, O.; Swiader, A.; Pont, F.; Bujold, E.; Parant, O.; Vayssiere, C.; Salvayre, R.; Negre-Salvayre, A. Role of oxidative stress in the dysfunction of the placental endothelial nitric oxide synthase in preeclampsia (2021), Redox Biol., 40, 101861 .
[Seckler 2020] Seckler, J.M.; Shen, J.; Lewis, T.H.J.; Abdulameer, M.A.; Zaman, K.; Palmer, L.A.; Bates, J.N.; Jenkins, M.W.; Lewis, S.J. NADPH diaphorase detects S-nitrosylated proteins in aldehyde-treated biological tissues (2020), Sci. Rep., 10, 21088 .